Automatic matches of the figure's words to Homo sapiens gene names (unchecked): IGF1, IL17RC, CXCL1, CCL20, TRAF5, TRAF2, TRAF6, GSK3B

Caption: Illustration of the proposed mechanisms underlying the crosstalk between insulin/IGF1 and IL-17 signaling pathways. IL-17 acts on the IL-17RA:IL-17RC receptor complex to activate Act1-TRAF6-TAK1-IKK signaling cascade, thus activating NF-κB and C/EBPβ transcription factors for initiation of transcription of the downstream target genes. In addition, IL-17 activates ERK1/2 and Act1-TRAF2-TRAF5-SF2/ASF complex to stabilize mRNAs. Insulin and IGF1 activate PI3K/Akt pathway through their receptors; Akt phosphorylates GSK3B at serine 9 to inhibit GSK3B enzyme activity; GSK3B phosphorylates C/EBPβ at threonine 179 after a priming phosphorylation at threonine 188 by ERK1/2, thus inhibiting C/EBPβ's transcription function. Therefore, insulin/IGF1 signaling is linked with IL-17 signaling by GSK3B and C/EBPβ. Melatonin inhibits Akt activation, thus enhancing GSK3B activity and subsequently diminishing IL-17-induced gene expression by inhibiting C/EBPβ function.
Paper: Insulin and IGF1 enhance IL-17-induced chemokine expression through a GSK3B-dependent mechanism: a new target for melatonin's anti-inflammatory action. Dongxia Ge, et al. J Pineal Res. ;55(4):377-387. PMC3797167, Fig. 7
Pathway figure: Illustration of the proposed mechanisms underlying the crosstalk between insulin/IGF1 and IL-17 signaling pathways
